# Partial chromosome Y deletion
Organism: Homo sapiens
Source: DisGeNet, disease

Members (8):
1. DAZ1, DAZ2, DAZ3, DAZ4, DDX3Y, RBMY1A1, TSPY1, USP9Y